Organism: Mus musculus
Source: PhosphoSitePlus regulatory sites

Modified sites with a known effect (3):
- S6 phosphorylation: __MSEWEsYYKTEGE | function: molecular association, regulation | protein binding: BAX (disrupted) | note: kainate treatment increases interaction of Ku70 with Bax | PMID 19664609
- S49 phosphorylation: ASRAMFEsQGEDELT | domain Ku_N | function: molecular association, regulation | protein binding: BAX (disrupted) | note: kainate treatment increases interaction of Ku70 with Bax | PMID 19664609
- K568 trimethylation: ELKAHFRkGTLGKLT | function: intracellular localization | process: apoptosis, inhibited | note: enriched in cytoplasm, the methylation of KU70-K570 is a prerequisite for the acetylation of KU70 | PMID 35545041

Protein: Xrcc6 (X-ray repair cross complementing 6)
Protein type: DNA repair, damage; DNA-binding; EC 3.6.4.-; EC 4.2.99.-; Helicase; Nuclear receptor co-regulator; RNA-binding
UniProt: P23475
